hsa-miR-92a-3p
Sus scrofa, miRTarBase

Content: experimentally tested microRNA to target interactions; genes are those of the organism named

Repressed targets with strong evidence (1):
- SMAD7 (SMAD family member 7): Luciferase reporter assay, qRT-PCR, Western blot (site CAUUAUUUAUGUAUUGUGCAAUG); PMID 25448599
